MNXR145076: Glutamyl-tRNA reductase

Reaction: (S)-4-amino-5-oxopentanoate (MNXM1453) + NADP(+) (MNXM5) + a tRNAglu (MNXM90886) = L-Glutamyl-tRNA(Glu) (MNXM731032) + NADPH (MNXM738702)
Not balanced or not checked.
Compounds:
- (S)-4-amino-5-oxopentanoate (MNXM1453; chebi:57501), C5H9NO3, charge 0, SMILES [NH3+][C@H](C=O)CCC(=O)[O-]
- NADP(+) (MNXM5; chebi:58349), C21H25N7O17P3, charge -3, SMILES NC(=O)C1=CC=C[N+]([C@@H]2O[C@H](COP(=O)([O-])OP(=O)([O-])OC[C@H]3O[C@@H](N4C=NC5=C4N=CN=C5N)[C@H](OP(=O)([O-])[O-])[C@@H]3O)[C@@H](O)[C@H]2O)=C1
- a tRNAglu (MNXM90886; metacycM:GLT-tRNAs), C28H34N11O21P3*, charge -3, SMILES [*]OP(=O)([O-])OC[C@H]1O[C@@H](N2C=CC(N)=NC2=O)[C@H](O)[C@@H]1OP(=O)([O-])OC[C@H]1O[C@@H](N2C=CC(N)=NC2=O)[C@H](O)[C@@H]1OP(=O)([O-])OC[C@H]1O[C@@H](N2C=NC3=C(N)N=CN=C32)[C@H](O)[C@@H]1O
- L-Glutamyl-tRNA(Glu) (MNXM731032; biggM:glutrna), C15H19N6O6*, charge 0, SMILES [*]CC1OC(N2C=NC3=C2N=CN=C3N)C(OC(=O)C([NH3+])CCC(=O)[O-])C1O
- NADPH (MNXM738702; chebi:57783), C21H26N7O17P3, charge -4, SMILES NC(=O)C1=CN([C@@H]2O[C@H](COP(=O)([O-])OP(=O)([O-])OC[C@H]3O[C@@H](N4C=NC5=C4N=CN=C5N)[C@H](OP(=O)([O-])[O-])[C@@H]3O)[C@@H](O)[C@H]2O)C=CC1
EC numbers: 1.2.1.70 (glutamyl-tRNA reductase)

The same reaction in each source database:
- BiGG GLUTRR (Glutamyl-tRNA reductase): L-Glutamate 1-semialdehyde + Nicotinamide adenine dinucleotide phosphate + TRNA (Glu) = L-Glutamyl-tRNA(Glu) + H+ + Nicotinamide adenine dinucleotide phosphate - reduced
- BiGG GLUTRR_1 (Glutamyl-tRNA reductase): L-Glutamate 1-semialdehyde + Nicotinamide adenine dinucleotide phosphate + TRNA (Glu) = L-Glutamyl-tRNA(Glu) + H+ + Nicotinamide adenine dinucleotide phosphate - reduced
